pappaa (ZFIN:ZDB-GENE-121113-1)
GO-CAM causal activity model. Organism: Danio rerio.

Annotated activities:
- pappaa acts causally upstream of or within habituation [PMID 25754827]